# Methylthioninium chloride
KEGG drug group DG01156

Class
Metabolizing enzyme inhibitor
DG01634  CYP1A2 inhibitor
DG02892  CYP2B6 inhibitor
DG01643  CYP2C9 inhibitor
DG01933  CYP2C19 inhibitor

Members
C00220  Methylene blue
D02312  Methylene blue (USP)  <US>
D10537  Methylthioninium chloride hydrate (JAN)  <JP>

Comment
ATC code: V03AB17 V04CG05
